suberin monomers biosynthesis

Organism: Arabidopsis thaliana
Source: AraCyc PMN 17

Steps:
1. L-phenylalanine => trans-cinnamate + ammonium (EC 4.3.1.25, 4.3.1.24; PHENYLALANINE-AMMONIA-LYASE-RXN)
   enzyme: phenylalanine/tyrosine ammonia-lyase, encoded by AT3G10340, AT3G61870
   enzyme: phenylalanine ammonia lyase, encoded by PAL1 (AT2G37040); evidence: PMID 7888622
   enzyme: phenylalanine ammonia-lyase, encoded by PAL2 (AT3G53260), PAL3 (AT5G04230)
2. trans-cinnamate + dioxygen + a reduced [NADPH-hemoprotein reductase] => 4-coumarate + H2O + an oxidized [NADPH-hemoprotein reductase] (EC 1.14.14.91; TRANS-CINNAMATE-4-MONOOXYGENASE-RXN)
   enzyme: cinnamate 4-hydroxylase, encoded by ATC4H (AT2G30490); located in endoplasmic reticulum; evidence: PMID 9085571. Note: The cDNA encoding cinnamate-4-hydroxylase (C4H - CYP73A5) was isolated from Arabidopsis thaliana and recombinantly expressed in insect cells, and its function demonstrated. The enzyme is encoded by a single-copy gene and appears to be coordinatedly expressed with other genes coding for enzymes such as phenylalanin-ammonium-lyase (PAL) and cinnamoyl-ligases (4CL) [PMID 9085571].
3. 4-coumarate + a reduced [NADPH-hemoprotein reductase] + dioxygen => trans-caffeate + H2O + an oxidized [NADPH-hemoprotein reductase] (EC 1.14.14.96; RXN-1103)
   enzyme: CYP98A8, encoded by AT1G74540; evidence: PMID 19762055. Note: Metabolite profiles were compared between a T-DNA insertion knock-out line of CYP98A8 and the wild type plants [PMID 19762055]. In the mutant, the production of trihydroxyferuloyl spermidine and dihydroxyferuloylsinapoyl spermidine was replaced by triferuloyl spermidine, which suggested CYP98A8 functions in the hydroxylation of triferuloyl spermidine. Similarly, increased accumulation of tricoumaroyl spermidine was found in the mutant, indicating that CYP98A8 is also involved in the hydroxylation step of tricoumaroyl spermidine.
   enzyme: tricoumaroylspermidine meta-hydroxylase, encoded by CYP98A9 (AT1G74550); evidence: PMID 19779199. Note: CYP98A9 is a member of the cytochrome p450 family of enzymes. Several lines of evidence including analysis of mutant plants with reduced and elevated levels of CYP98A9 and characterization of the recombinant CYP98A9 enzyme suggest that this enzyme catalyzes the meta attachment of hydroxyl residues to any of the phenolic rings of tricoumaroyl spermidine [PMID 19779199]. Interestingly, although the reaction catalyzed by this enzyme is depicted as a single step, there is evidence that CYP98A9 releases a mono- and a di-hydroxylated intermediate that can be subject to methylation [PMID 19779199]. CYP98A9 participates in the formation of N1,N5-di(hydroxyferuloyol)- N10-sinapoylspermidine, an important constituent of pollen. This gene appears to be expressed in young flower buds and inflorescence tips with notably high levels of expression in the tapetum and pollen. It is also expressed in root tips [PMID 19779199].
   enzyme: 5-O-(4-coumaroyl)-D-quinate 3'-monooxygenase, encoded by AT5G09970
   enzyme: coumarate 3-hydroxylase, encoded by REF8 (AT2G40890); located in endoplasmic reticulum; evidence: PMID 11967091, 11967092, 11429408. Note: The enzyme activity towards substrate 4-coumarate is low[PMID 11967091]. However, it very actively converts the shikimate and quinate esters of 4-coumarate[PMID 11429408].
4. S-adenosyl-L-methionine + trans-caffeate => H+ + ferulate + S-adenosyl-L-homocysteine (EC 2.1.1.68; RXN-1104)
   enzyme: trans-caffeate O-methyltransferase, encoded by AT4G26220; evidence: PMID 23416302, 23644174. Note: The CCoAOMT7 (AT4G26220) gene of Arabidopsis thaliana col belongs to a group of Mg2+-dependent low molecular weight (23–27 kDa) methyltransferases with a preference for caffeoyl coenzyme A esters known as CCoAOMTs. The gene was cloned and functionally expressed in Escherichia coli, and the recombinant protein was purified to homogeneity [PMID 23416302]. The purified protein was able to methylate trans-caffeoyl-CoA as expected, but was much more active with luteolin (3-fold) and quercetin (2-fold). The enzyme was also active with the flavanone (2S)-eriodictyol (at half the activity with trans-caffeoyl-CoA). Rather unusally, the enzyme could methylate this substrate at either the 3' or 4' positions,forming homoeriodictyol and (2S)-hesperetin, respectively [PMID 23416302]. The was used as part of an engineered pathway for the production of scopoletin [PMID 23644174]. The recombinant E. coli strain was able to produce 6.6 mg/L scopoletin in 60 h when 1 mM trans-caffeate was fed, indicating that the enzyme is functional in vivo and can utilize the Escherichia coli endogenous S-adenosyl-L-methionine as the methyl donor.
   enzyme: caffeate O-methyltransferase, encoded by AT1G33030, AT1G51990
   enzyme: caffeate O-methyltransferase, encoded by OMT1 (AT5G54160); evidence: PMID 10700397, 12777055. Note: This enzyme has been shown to act as a 3'-O-methyltransferase on a variety of substrates, based both on in vitro assays and mutant phenotypes. The substrates characterized to date are quercetin [PMID 10700397, 12777055], myricetin [PMID 10700397], and caffeic acid, 5-OH-ferulic acid, 5-OH-coniferaldehyde, and 5-OH-coniferyl alcohol [PMID 12777055]. Another papers identifies the enzyme as a flavonol 3'-methyltransferase [PMID 10700397].
   enzyme: caffeate o-methyltransferase, encoded by OMT1 (AT5G54160); evidence: PMID 10700397, 12777055. Note: This enzyme has been shown to act as a 3'-O-methyltransferase on a variety of substrates, based both on in vitro assays and mutant phenotypes. The substrates characterized to date are quercetin [PMID 10700397, 12777055], myricetin [PMID 10700397], and caffeic acid, 5-OH-ferulic acid, 5-OH-coniferaldehyde, and 5-OH-coniferyl alcohol [PMID 12777055]. Another papers identifies the enzyme as a flavonol 3'-methyltransferase [PMID 10700397].
5. ferulate + ATP + coenzyme A => feruloyl-CoA + AMP + pyrophosphate (EC 6.2.1.34; 6.2.1.34-RXN)
   enzyme: ferulate coenzyme A ligase, encoded by 4CL1 (AT1G51680), 4CL3 (AT1G65060); evidence: PMID 10417722. Note: 4-coumarate coenzyme A ligase is encoded by a gene family of three members, 4CL1, 4CL2 and 4CL3. The 4CL1, 4CL2 and 4CL3 proteins were expressed in E. coli where they were shown to have different substrate specificities. 4CL1 has higher substrate specificity for 4-coumarate and caffeate than ferulate. 4CL2 has higher specificity for caffeate than coumarate, and ferulate is not a substrate of 4CL2. 4CL3 has higher specificity for 4-coumarate than caffeate and ferulate. All three proteins are also able to convert cinnamate, albeit with low efficiency, and none would convert sinapate.
6. trans-caffeate + coenzyme A + ATP => (E)-caffeoyl-CoA + AMP + pyrophosphate (EC 6.2.1.12; RXN-1126)
   enzyme: caffeate coenzyme A ligase, encoded by 4CL1 (AT1G51680), 4CL2 (AT3G21240); evidence: PMID 10417722. Note: 4-coumarate coenzyme A ligase is encoded by a gene family of three members, 4CL1, 4CL2 and 4CL3. The 4CL1, 4CL2 and 4CL3 proteins were expressed in E. coli where they were shown to have different substrate specificities. 4CL1 has higher substrate specificity for 4-coumarate and caffeate than ferulate. 4CL2 has higher specificity for caffeate than coumarate, and ferulate is not a substrate of 4CL2. 4CL3 has higher specificity for 4-coumarate than caffeate and ferulate. All three proteins are also able to convert cinnamate, albeit with low efficiency, and none would convert sinapate.
   follows step 3
7. S-adenosyl-L-methionine + (E)-caffeoyl-CoA => H+ + feruloyl-CoA + S-adenosyl-L-homocysteine (EC 2.1.1.104; CAFFEOYL-COA-O-METHYLTRANSFERASE-RXN)
   enzyme: caffeoyl-CoA O-methyltransferase, encoded by CCoAOMT1 (AT4G34050), AT3G62000, AT1G24735, AT3G61990, AT1G67980
   enzyme: caffeoyl-CoA O-methyltransferase, encoded by AT4G26220; evidence: PMID 23416302, 23644174. Note: The CCoAOMT7 (AT4G26220) gene of Arabidopsis thaliana col belongs to a group of Mg2+-dependent low molecular weight (23–27 kDa) methyltransferases with a preference for caffeoyl coenzyme A esters known as CCoAOMTs. The gene was cloned and functionally expressed in Escherichia coli, and the recombinant protein was purified to homogeneity [PMID 23416302]. The purified protein was able to methylate trans-caffeoyl-CoA as expected, but was much more active with luteolin (3-fold) and quercetin (2-fold). The enzyme was also active with the flavanone (2S)-eriodictyol (at half the activity with trans-caffeoyl-CoA). Rather unusally, the enzyme could methylate this substrate at either the 3' or 4' positions,forming homoeriodictyol and (2S)-hesperetin, respectively [PMID 23416302]. The was used as part of an engineered pathway for the production of scopoletin [PMID 23644174]. The recombinant E. coli strain was able to produce 6.6 mg/L scopoletin in 60 h when 1 mM trans-caffeate was fed, indicating that the enzyme is functional in vivo and can utilize the Escherichia coli endogenous S-adenosyl-L-methionine as the methyl donor.
   enzyme: caffeoyl-CoA O-methyltransferase, encoded by AT1G67990; evidence: PMID 19077165. Note: At1G67990 was expressed in E. coli, purified and analyzed for enzyme activity [PMID 19077165]. The recombinant enzyme was found to catalyze the methylation of caffeoyl-CoA, trihydroxyferuloyl spermidine and tricaffeoyl spermidine. Mono- and di-methylated intermediates were identified, in addition to the tri-methylated products. It is noteworthy that although in vitro enzyme assays detected At1G67990 activity with tricaffeoyl spermidine, there may be other unknown methyltransferases involved in the O-methylation of tricaffeoyl spermidine in vivo. This was indicated in At1G67990 RNAi silenced mutants, where trihydroxyferuloyl spermidine was increasingly accumulated, but no accumulation of tricaffeoyl spermidine was found [PMID 19077165].
8. feruloyl-CoA + tyramine <=> H+ + N-feruloyltyramine + coenzyme A (EC 2.3.1.110; TYRAMINE-N-FERULOYLTRANSFERASE-RXN)
   no enzyme is linked to this step in the database
   follows step 5
9. oleoyl-CoA + H2O => H+ + oleate + coenzyme A (EC 3.1.2.2; RXN-9666)
   no enzyme is linked to this step in the database
10. oleate + dioxygen + a reduced [NADPH-hemoprotein reductase] => 18-hydroxyoleate + an oxidized [NADPH-hemoprotein reductase] + H2O (EC 1.14.14.80; RXN-16400)
   enzyme: oleate ω-hydroxylase, encoded by CYP704B1 (AT1G69500); evidence: PMID 19700560. Note: The cDNA of CYP704B1 was expressed in yeast cells. The enzyme activity was demonstrated in an in vitro enzyme assay, where palmitate was transformed to 16-hydroxypalmitate. In addition to palmitate, CYP704B1 also acted on oleate, linoleate, α-linolenate and 9,10-epoxystearate. Laurate was a poor substrate. Phenolics such as cinnamate, p-coumarate, ferulate, sinapate and p-coumaroyl shikimate were not metabolized [PMID 19700560]. CYP704B1 had an anther-specific expression pattern and is highly coexpressed with CYP703A2, an in-chain fatty acid hydroxylase also involved in exine biosynthesis. CYP704B1 mutant plants have impaired pollen walls that lack a normal exine layer [PMID 19700560].
11. 18-hydroxyoleate + NADP+ => 18-oxo-oleate + NADPH + H+ (EC 1.1.1; RXN-16416)
   enzyme: HOTHEAD, encoded by AT1G72970; evidence: PMID 16404574. Note: Comparative metabolite profiling between wild type plants and the HOTHEAD mutants indicated a deficiency in oxidizing long chain ω-hydroxyfatty acids to ω-oxo fatty acids. The protein sequence of HOTHEAD shares similarity to long-chain fatty acid ω-alcohol dehydrogenase from Candida species.
   enzyme: enzyme, encoded by AT5G51950, AT1G14185, AT5G51930, AT1G12570, AT3G56060
12. 18-oxo-oleate + NADP+ + H2O => α,ω-9Z-octadecenedioate + NADPH + 2 H+ (EC 1.2.1; RXN-16417)
   no enzyme is linked to this step in the database
13. α,ω-9Z-octadecenedioate + coenzyme A + ATP => ω-carboxy-(9Z)-octadec-9-enoyl-CoA + pyrophosphate + AMP (EC 6.2.1.3; RXN-16418)
   no enzyme is linked to this step in the database
14. docosanoyl-CoA + a reduced [NADPH-hemoprotein reductase] + dioxygen => 22-hydroxy-docosanoyl-CoA + an oxidized [NADPH-hemoprotein reductase] + H2O (EC 1.14.14; RXN-12155)
   enzyme: very long chain fatty acid ω-hydroxylase, encoded by CYP86B1 (AT5G23190); located in endoplasmic reticulum; evidence: PMID 19525321. Note: The Arabidopsis CYP86B1 is highly expressed in roots. Comparing to the wild type, the mutant plants had a different root and seed coat aliphatic polyester composition in which C22- and C24-hydroxyacids and their corresponding dicarboxylates were strongly reduced. It indicated that CYP86B1 encodes a very long chain fatty acid ω-hydroxylase, which prefers the C22 and C24 substrates [PMID 19525321]. This substrate specificity differs from the only other fatty acid ω-hydroxylase known to be involved in suberin biosynthesis in Arabidopsis, CYP86A1. The in vivo substrate, i.e. free fatty acid, CoA ester, or fatty acid bound to glycerol, of CYP86B1 is unknown. No enzyme activity and kinetic characterization data is available.
15. 22-hydroxy-docosanoyl-CoA + NADP+ => 22-oxo-docosanoyl-CoA + NADPH + H+ (EC 1.1.1; RXN-12156)
   no enzyme is linked to this step in the database
16. 22-oxo-docosanoyl-CoA + NADP+ + H2O => 22-carboxy-docosanoyl-CoA + NADPH + 2 H+ (EC 1.2.1; RXN-12157)
   no enzyme is linked to this step in the database
17. 22-carboxy-docosanoyl-CoA + sn-glycerol 3-phosphate => coenzyme A + 2-C22:0-DCA-LPA (EC 2.3.1.198; RXN-13734)
   no enzyme is linked to this step in the database
18. palmitoyl-CoA + H2O => H+ + palmitate + coenzyme A (EC 3.1.2.2; PALMITOYL-COA-HYDROLASE-RXN)
   enzyme: palmitoyl-CoA hydrolase, encoded by AT5G47350, AT1G52191, AT2G29590, AT1G04290, AT3G16175, AT2G30720, AT4G17483, AT5G48370, AT3G09405, AT4G33540
19. palmitate + dioxygen + a reduced [NADPH-hemoprotein reductase] => 16-hydroxypalmitate + an oxidized [NADPH-hemoprotein reductase] + H2O (EC 1.14.14.80; RXN-16398)
   enzyme: palmitate ω-hydroxylase, encoded by CYP704B1 (AT1G69500); evidence: PMID 19700560. Note: The cDNA of CYP704B1 was expressed in yeast cells. The enzyme activity was demonstrated in an in vitro enzyme assay, where palmitate was transformed to 16-hydroxypalmitate. In addition to palmitate, CYP704B1 also acted on oleate, linoleate, α-linolenate and 9,10-epoxystearate. Laurate was a poor substrate. Phenolics such as cinnamate, p-coumarate, ferulate, sinapate and p-coumaroyl shikimate were not metabolized [PMID 19700560]. CYP704B1 had an anther-specific expression pattern and is highly coexpressed with CYP703A2, an in-chain fatty acid hydroxylase also involved in exine biosynthesis. CYP704B1 mutant plants have impaired pollen walls that lack a normal exine layer [PMID 19700560].
20. 16-hydroxypalmitate + coenzyme A + ATP => 16-hydroxypalmitoyl-CoA + pyrophosphate + AMP (EC 6.2.1.3; RXN-16389)
   no enzyme is linked to this step in the database

Genes (68): PAL4, PAL1, PAL2, PAL3, AT3G61870, C4H, CYP98A8, CYP98A9, CYP78A7, CYP98A3, AT4G26220, AT1G33030, AT1G51990, OMT1, 4CL1, 4CL3, 4CL2, CCoAOMT1, AT3G62000, AT1G24735, OMTF3, TSM1, CCOAMT, CYP704B1, HTH, AT5G51950, AT1G14185, AT5G51930, AT1G12570, AT3G56060, CYP86B1, AT5G47350, AT1G52191, AT2G29590, AT1G04290, AT3G16175, AT2G30720, AT4G17483, AT5G48370, AT3G09405, AT4G33540, 4CL5, CYP86C4, CYP86C2, CYP86C3, CYP86C1, AT5G08250, AT4G00520, AT1G01710, AT3G61200, AT4G10030, AT3G52570, AT2G47245, AAE13, ACOS5, LACS7, LACS4, AT4G11030, LACS1, LACS8, LACS3, LACS2, LACS9, LACS6, AAE1, AAE11, AAE7, AT3G06460

Identifier: PWY-1121
Pathway class: Metabolic Clusters; Plant Cell Structures
Linked pathways: docosanoyl-CoA -> very long chain fatty acid biosynthesis II; palmitoyl-CoA -> palmitate biosynthesis II (type II fatty acid synthase); oleoyl-CoA -> oleate biosynthesis I (plants); L-phenylalanine -> L-phenylalanine biosynthesis II
References: PMID 19525321, 17259262

Summary:
Supporting evidence for this pathway in Arabidopsis thaliana col: This pathway is on the list of Accept-If-Predicted Pathways (AIPP) generated for the COMET project, which includes pathways that are present widely throughout the plant kingdom. The AIPP list contains pathways that are automatically accepted if they are predicted for any plant species database. However, AIPP pathways are not automatically imported into databases if they are not predicted by the Pathologic program. Summary from MetaCyc: Suberin is a polymeric plant cell wall constituent mainly found in the epidermal tissues of underground plant parts. Suberin consists of two domains, a polyaromatic and a polyaliphatic domain. The polyaromatics are predominately located within the primary cell wall, and the polyaliphatics are located between the primary cell wall and the plasmalemma. The two domains are supposed to be cross-linked. The exact qualitative and quantitative composition of suberin monomers varies in different species. The major monomers found in the potato tuber polyaliphatics are ω-hydroxyacids (mainly 18-hydroxyoleate) and α,ω-diacids (mainly α,ω-9Z-octadecenedioate). The monomers of the polyaromatics are hydroxycinnamic acids and derivatives. N-feruloyltyramine is a major aromatic monomer found in suberized potato tubers. In addition to the aromatics and aliphatics components, glycerol has been reported a major suberin component. The role of glycerol is proposed to interlink aliphatic monomers, and possibly also to link polyaliphatics to polyaromatics, during suberin polymer assembly [PMID 17259262]. The polymerization step of aromatic monomers has been shown to involve a peroxidase reaction. Note that the biosynthesis of suberin aliphatic monomers shares the same upstream reactions with cutin biosynthesis, and the biosynthesis of the aromatic monomers shares the same upstream reactions with lignin biosynthesis. Although both suberin and cutin contain aliphatic monomers, suberin differs from cutin by the chain length of aliphatic monomers, which can range from C16 to C32 (cutin only contains C16-C18). The pathway depicted here represents the biosynthesis of the major suberin monomers, namely 18-hydroxyoleate, α,ω-9Z-octadecenedioate, and N-feruloyltyramine, characterized in potato, as well as very long chain aliphatic monomers found in many plants. It also shows the production of 16-hydroxypalmitate, a precursor of an important component of aromatic suberin in Arabidopsis [PMID 19759341, 19846769].
